Relations of Homo sapiens EPHB2 in PhosphoSitePlus, through Pathway Commons

EPHB2 changes the state of L1CAM [PMID 9089215, 18171935, 19720049, 29109170, 31640849].
EPHB2 controls phosphorylation of L1CAM [PMID 19720049, 29109170, 31640849]; RRAS [PMID 10570155, 11682467, 16522685]; SRC [PMID 2136766, 7578094, 9271228, 10958798, 11278940, 11304462 and 365 more]; TAGAP [PMID 20736484, 32312989].